Nox4: innate immunity interactions
Curated in InnateDB. Organism: Mus musculus.

CYBA physically associates with Nox4 (physical association). fluorescent resonance energy transfer, aortic smooth muscle cell, PMID 15322091
CYBA physically associates with Nox4 (physical association). fluorescent resonance energy transfer, epithelial cell, embryonic kidney cell line, PMID 15322091